FOXO1: innate immunity interactions
Curated in InnateDB. Organism: Homo sapiens.

FOXO1 directly interacts with Retn promoter (direct interaction; Retn DNA). electrophoretic mobility shift assay, PMID 24291305